BAZ1A (bromodomain adjacent to zinc finger domain 1A)
Homo sapiens, CollecTRI2

Regulator class: candidate transcription cofactor
Content: signed links from curated resources and from text mining of abstracts (ExTRI2); counts in brackets are statements of an increase or a decrease

Activated targets (1):
- NEXN (nexilin F-actin binding protein): ExTRI2; PMID 30589415

Repressed targets (3):
- SMAD3 (SMAD family member 3): ExTRI2; PMID 31085244
- CDKN1A (cyclin dependent kinase inhibitor 1A): ExTRI2; PMID 31085244
- CCND1 (cyclin D1): ExTRI2; PMID 22242598

Targets with no sign in the literature, given a positive sign by the database's default rules (4):
- CYP24A1 (cytochrome P450 family 24 subfamily A member 1): ExTRI2; PMID 27328812
- IGFBP3 (insulin like growth factor binding protein 3): ExTRI2; PMID 17519354
- TNFSF11 (TNF superfamily member 11): ExTRI2; PMID 17519354
- VDR (vitamin D receptor): ExTRI2; PMID 37082578
